Organism: Homo sapiens
Source: HGNC, mainclass

Members (13):
MT-ATP6, MT-ATP8, MT-CO1, MT-CO2, MT-CO3, MT-CYB, MT-ND1, MT-ND2, MT-ND3, MT-ND4, MT-ND4L, MT-ND5, MT-ND6

Category: Mitochondrially encoded protein coding genes